# RLF
Organism: Homo sapiens
Protein name: Zinc finger protein Rlf

Receptors in cell-cell communication lists:
- RXFP2 (Relaxin receptor 2): listed by Baccin 2019 (via LIANA), EMBRACE (via LIANA)